Organism: Homo sapiens
Source: DIANA-TarBase

Experimentally supported targets (69):
ICAM1, NAMPTP1, APPL2, YPEL5, PKM, AK6, PHLDA1, MKI67, SV2A, TPM4, PM20D2, TGIF1, MTA2, COL12A1, MAP3K20, ABCF2, SLC35D2, VEGFA, SEC24B, ARHGDIA, H3C4, PLAA, ARMCX3, YWHAH, H3C10,
TXLNA, MATR3, RAPH1, FCHO2, DICER1, ZSWIM6, GATA6, ECM1, CORO1C, SUZ12, ZHX1-C8orf76, MCL1, CDK13, SRRM2, RPL19, MAP1B, LMAN2L, ZNF652, SASH1, CAVIN1, PHB2, PBRM1, ZNF281, SRSF10, ACADVL,
TUBB2A, RPS8, LONP1, RPS18, PEDS1-UBE2V1, RRM2, AHNAK, H1-5, SPTBN1, VAPA, RBM12, WEE1, DDX24, RPL27, HSPA4, NDUFS1, FOXP1, PLRG1, CCN2

microRNA: hsa-miR-526b-5p
